Pyrimidine Biosynthesis in Homo sapiens
Subsystem of Bordbar2011_HumanErythrocyte_MetabolicNetwork (BioModels MODEL1106080000), a genome-scale metabolic model of Homo sapiens. It holds 2 reactions and 1 gene.

1. orotidine-5'-phosphate decarboxylase, EC 4.1.1.23
   H+ + Orotidine 5'-phosphate → CO2 + UMP  (cytoplasm)
   Genes: Umps.1

2. orotate phosphoribosyltransferase, EC 2.4.2.10
   Orotidine 5'-phosphate + Diphosphate ⇌ Orotate + 5-Phospho-alpha-D-ribose 1-diphosphate  (cytoplasm)
   Genes: Umps.1